Text mining of the figure suggests these Homo sapiens genes: EGF, EGFR, GSKIP, LAPTM4B, MMP2, CASP9, FOXO4, MMP9

Caption: Summary of the mechanisms for LAPTM4B promoting cancer development. (a) LAPTM4B inhibits the function of Hrs so that EGF-stimulated EGFR signaling can be prolonged and finally promotes cell proliferation and chemotherapy resistance, by enhancing the ubiquitination of Hrs by the E3 ubiquitin ligase Nedd4. (b) Inactive EGFR and LAPTM4B recruited exocyst subcomplex containing Sec5 to promote the association of EGFR with autophagy inhibitor Rubicon, which in turn dissociated Beclin1 to start autophagy. (c) Cells with high levels of LAPTM4B expression displayed increased clearance of ceramide from late endosome, which makes late endosome membranes stable and cells insensitive to lysosome-mediated death. (d) LAPTM4B activates the PI3K/AKT signaling pathway by its PPRP motif. The active AKT makes the glycogen synthase kinase -3β phosphorylated, which attenuates the phosphorylation of c-Myc and results in the accumulation of c-Myc. The active AKT also phosphorylates FOXO4, resulting in transcription failure of p27 gene. (e) LAPTM4B motivates multidrug resistance through efflux by interaction with P-glycoprotein and activating PI3K/AKT signaling. However, LAPTM4B-overexpressing cells do not have a high expression of P-glycoprotein, and hence further research is needed regarding this mechanism. (f) Overexpression of LAPTM4B leads to overexpression of MMP-2 or MMP-9, and the PPRP motif of LAPTM4B can interact with SH3 domain-containing signaling proteins related with invasion and metastasis; however, the specific mechanism should be explored in a further step.
Paper: LAPTM4B: an oncogene in various solid tumors and its functions. Y Meng, et al. Oncogene. 2016 Dec 15;35(50):6359-6365. PMC5161753, F5
Pathway figure: Summary of the mechanisms for LAPTM4B promoting cancer development
